Pathway figure: SARM1 and its hydrolase activity are involved in diverse cellular processes
Paper: The Chemical Biology of NAD+ Regulation in Axon Degeneration. Janneke D. Icso, et al. Curr Opin Chem Biol. ;69:102176-102176. PMC10084848, F2

Caption: A) Model for SARM1 activity in axon degeneration. As NMNAT2 levels fall, NMN levels increase concomitantly with decreases in NAD+ levels. Changes in the concentrations of these metabolites activate SARM1. Activation correlates with a phase transition to a higher ordered oligomer. NAD+ levels decrease further as SARM1 cleaves NAD+ to nicotinamide, ADPR, and cADPR. The generation of (c)ADPR triggers calcium influx, which in turn activates calpains. The axonal cytoskeleton is subsequently degraded by calpains, resulting in the characteristic axonal fragmentation of Wallerian-like degeneration. B) Model for SARM1 activity in intestinal immunity. Under conditions of low cholesterol, TIR-1/SARM1 undergoes a phase transition that results in the activation of the p38/PMK-1 MAPK pathway and the expression of immune response genes. Activation of this pathway when environmental sterols are scarce, “preactivates” the immune response so the C. elegans may respond more effectively to pathogens.
